MNXR118382: reaction in the MetaNetX namespace

Reaction: H(+) (MNXM1) + NADPH (MNXM738702) + 7-dehydroporiferasterol (MNXM78379) = NADP(+) (MNXM5) + porifersta-5,7-dienol (MNXM78378)
Mass and charge balanced.
Compounds:
- H(+) (MNXM1; mnx:PROTON), H, charge 1, SMILES [H+]
- NADPH (MNXM738702; chebi:57783), C21H26N7O17P3, charge -4, SMILES NC(=O)C1=CN([C@@H]2O[C@H](COP(=O)([O-])OP(=O)([O-])OC[C@H]3O[C@@H](N4C=NC5=C4N=CN=C5N)[C@H](OP(=O)([O-])[O-])[C@@H]3O)[C@@H](O)[C@H]2O)C=CC1
- 7-dehydroporiferasterol (MNXM78379; metacycM:CPD-14899), C29H46O, charge 0, SMILES CC[C@@H](/C=C/[C@@H](C)[C@H]1CC[C@H]2C3=CC=C4C[C@@H](O)CC[C@]4(C)[C@H]3CC[C@]12C)C(C)C
- NADP(+) (MNXM5; chebi:58349), C21H25N7O17P3, charge -3, SMILES NC(=O)C1=CC=C[N+]([C@@H]2O[C@H](COP(=O)([O-])OP(=O)([O-])OC[C@H]3O[C@@H](N4C=NC5=C4N=CN=C5N)[C@H](OP(=O)([O-])[O-])[C@@H]3O)[C@@H](O)[C@H]2O)=C1
- porifersta-5,7-dienol (MNXM78378; metacycM:CPD-14900), C29H48O, charge 0, SMILES CC[C@@H](CC[C@@H](C)[C@H]1CC[C@H]2C3=CC=C4C[C@@H](O)CC[C@]4(C)[C@H]3CC[C@]12C)C(C)C
EC numbers: 1.3.1

The same reaction in each source database:
- MetaCyc RXN-13891: porifersta-5,7-dienol + NADP+ => 7-dehydroporiferasterol + NADPH + H+
- ModelSEED rxn40879: NADP + 24S-ethylcholesta-5,7-dien-3beta-ol = NADPH + H+ + (22E,24R)-24-ethylcholesta-5,7,22-trien-3-beta-ol
